sebacic acid
Homo sapiens, Comparative Toxicogenomics Database, MeSH C011107

Interactions in context:
- sebacic acid inhibits the reaction [ADH5 protein results in increased reduction of S-Nitrosoglutathione] (PMID 19428350)
